Pathway figure: Association of plasma and CSF cytochrome P450, soluble epoxide hydrolase, and ethanolamide metabolism with Alzheimer’s disease
Paper: Association of plasma and CSF cytochrome P450, soluble epoxide hydrolase, and ethanolamide metabolism with Alzheimer’s disease. Kamil Borkowski, et al. Alzheimers Res Ther. 2021;13:149. PMC8422756, F2
Possible Mus musculus genes, matched automatically to the figure's text: Faah, Ad, Dh, F2

Caption: Plasma differences in oxylipins and endocannabinoids, between control and AD groups. Fold changes projected on fatty acids, oxylipin, and endocannabinoids metabolic pathway. Only differences with the t-test p < 0.05 and FDR correction at q = 0.2 are shown. The network presents fatty acid metabolic pathway, including saturates and monounsaturates (SFA and MUFA) and omega 3 and omega 6 fatty acids with oxylipins and endocannabinoid synthesis pathway. Both detected (black font) and not detected (gray font) metabolites are shown to visualize the coverage of the metabolic pathway in our targeted assay and facilitate data interpretation. Although, for the clarity of the figure, not all assay metabolites are displayed. The complete list of measured metabolites was previously reported []. Oxylipin metabolizing enzymes are colored by their class: red—lipoxygenase (LOX) and autoxidation pathway; blue—cytochrome p450 (CYP) epoxygenase; green—cyclooxygenase (COX); yellow—N-acylphosphatidylethanolamide-phospholipase D. Node size represents the fold difference, and the color represents the directionality of the difference: orange—higher in AD; light blue—lower in AD. Key enzymes involved in the metabolic step are abbreviated next to the edge. Fads, fatty acid desaturase; Elov, fatty acid elongase; sEH, soluble epoxide hydrolase; DH, dehydrogenase. Saturated and monounsaturated fatty acids were not measured in this assay and are indicated only to visualize precursors for measured oxylipins and endocannabinoids. Group means for all metabolites together with corresponding t-test p-values are provided in Table
